Equation: acetyl phosphate + trimethylamine + [thioredoxin]-disulfide + H2O = glycine betaine + [thioredoxin]-dithiol + phosphate + H(+)
Left side:
- acetyl phosphate [acetyl phosphate(2−)]: CHEBI:22191; formula C2H3O5P, charge -2; SMILES CC(=O)OP(=O)([O-])[O-]
- trimethylamine [trimethylammonium]: CHEBI:58389; formula C3H10N, charge 1; SMILES C[NH+](C)C
- [thioredoxin]-disulfide: GENERIC:10700; reactive part L-cystine residue (CHEBI:50058, position n/n+3)
- H2O [water]: CHEBI:15377; formula H2O, charge 0; SMILES O
Right side:
- glycine betaine: CHEBI:17750; formula C5H11NO2, charge 0; SMILES C[N+](C)(C)CC(=O)[O-]
- [thioredoxin]-dithiol: GENERIC:10698; reactive part L-cysteine residue (CHEBI:29950, position n); reactive part L-cysteine residue (CHEBI:29950, position n+3)
- phosphate [hydrogenphosphate]: CHEBI:43474; formula HO4P, charge -2; SMILES O=P([O-])([O-])O
- H(+) [hydron]: CHEBI:15378; formula H, charge 1; SMILES [H+]
Reaction SMILES (left to right): CC(=O)OP(=O)([O-])[O-].C[NH+](C)C.*N[C@@H](CSSC[C@H](N*)C(*)=O)C(*)=O.[H]O[H]>>C[N+](C)(C)CC(=O)[O-].*N[C@@H](CS)C(*)=O.*N[C@@H](CS)C(*)=O.O=P([O-])([O-])O.[H+]
Status: approved, chemically balanced.

Enzymes curated in Swiss-Prot (17 proteins, 11 organisms):
- Acetoanaerobium sticklandii (strain ATCC 12662 / DSM 519 / JCM 1433 / CCUG 9281 / NCIMB 10654 / HF) (Clostridium sticklandii): grdA (P26971)
- Alkaliphilus metalliredigens (strain QYMF): grdA (A6TU46; by sequence model)
- Carboxydothermus hydrogenoformans (strain ATCC BAA-161 / DSM 6008 / Z-2901): grdA (Q3A9J5)
- Clostridium botulinum (strain ATCC 19397 / Type A): grdA (A7FTE0; by sequence model)
- Clostridium botulinum (strain Langeland / NCTC 10281 / Type F): grdA (A7GCV1; by sequence model)
- Gottschalkia purinilytica (Clostridium purinilyticum): grdA (P26970)
- Peptoclostridium acidaminophilum (Eubacterium acidaminophilum): grdA2 (O32518); grdI (O69406); grdH (O69407); grdA1 (P50972); grdC (P54935); grdD (Q47878)
- Peptoclostridium litorale (Clostridium litorale): grdA (P52216)
- Photobacterium profundum (strain SS9): grdA2 (Q6LH19); grdA1 (Q6LH20)
- Symbiobacterium thermophilum (strain DSM 24528 / JCM 14929 / IAM 14863 / T): grdA (Q67KE6)
- Treponema denticola (strain ATCC 35405 / DSM 14222 / CIP 103919 / JCM 8153 / KCTC 15104): grdA (Q73PQ2)

Literature: PMID:10091582

Enzyme classification: EC 1.21.4.4, betaine reductase
Gene Ontology function: GO:0033795 betaine reductase activity
Cross-references: MetaCyc 1.21.4.4-RXN; KEGG R07228
Rhea entry RHEA:11848.
